One subsystem of Koduru2022 - Lactobacillus casei LC5 (BioModels MODEL2210190003), a genome-scale metabolic model of Lacticaseibacillus casei: 4 reactions and 11 genes.

1. 1,2-diacylglycerol 3-glucosyltransferase (LPL specific), EC 2.4.1.157
   0.01 dag_LCA + 2 UDPglucose => 0.01 dgdag_LCA + 2 H+ + 2 UDP  (cytosol)
   Genes: COBRAProtein8 [BGL52_RS04030] and COBRAProtein9 [BGL52_RS04035]

2. Lipoteichoic acid synthase (LPL specific), EC 2.7.8.20
   0.01 dgdag_LCA + 0.25 pg_LCA => 0.01 LTA_LCA + 0.25 dag_LCA  (cytosol)
   Genes: COBRAProtein19 [BGL52_RS05715] or COBRAProtein18 [BGL52_RS04060]

3. D-Alanine lipoteichoic acid ligase, EC 6.3.2.16
   0.01 LTA_LCA + 25 D-Alanine + 25 ATP => 0.01 LTAala_LCA + 25 ADP + 25 Phosphate  (cytosol)
   Genes: (COBRAProtein161 [BGL52_RS03675] and COBRAProtein162 [BGL52_RS03680] and COBRAProtein163 [BGL52_RS03685] and COBRAProtein164 [BGL52_RS03690] and COBRAProtein160 [BGL52_RS03670]) or (COBRAProtein161 [BGL52_RS03675] and COBRAProtein162 [BGL52_RS03680] and COBRAProtein164 [BGL52_RS03690] and COBRAProtein160 [BGL52_RS03670])

4. Glucose lipoteichoic acid ligase
   0.01 LTA_LCA + 25 UDPglucose => 0.01 LTAglc_LCA + 25 H+ + 25 UDP  (cytosol)
   Genes: COBRAProtein275 [BGL52_RS12465] or COBRAProtein276 [BGL52_RS12470]

Subsystem: Lipoteichoic acid biosynthesis